Signaling pathways in type 2 diabetes mellitus brought on by persistent hyperglycemia and insulin resistance
Therapeutic impact of vildagliptin vs. gliclazide on insulin resistance and advanced glycated end product levels in newly diagnosed Egyptian diabetics: a randomized controlled trial. Toka Elemary, et al. Eur J Clin Pharmacol. 2025 Aug 5;81(11). PMC12511239, F1

Signaling pathways in type 2 diabetes mellitus brought on by persistent hyperglycemia and insulin resistance. Whereas insulin resistance and hyperglycemia trigger 1, AGEs (advanced glycated end products); 2, oxidative stress (release of reactive oxygen species, ROS); and 3, inflammatory mediators (production of TNFα, interleukin-1, and 6), adherence, and growth factors (VCAM-1, vascular cell adhesion molecule-1, and TGB-1, transforming growth factor B), then after AGEs activate its receptors (RAGE), many pathways will be activated for inducing inflammation and also inducing the oxidative stress from these pathways activation of NF-κβ (nuclear factor kappa activator beta cells) and ISRE (interferon sensitive receptor element), which will activate pro-inflammatory cytokines TNFα (tumor necrosis factor-alpha), IL-1, and 6 (interleukin-1 and 6) and also induce the oxidative stress. NF-κβ and ISRE are activated by three pathways: the c Jun N-terminal kinase (JNK), extracellular signal-regulated kinase (ERK), and mitogen-activated protein kinase (MAPK) comprise the kinase pathway, the signal transducer and activators of transcription (STAT) and Janus kinase (JAK) pathway and ROS. Furthermore, because of RAGE stimulation, nicotinamide adenine dinucleotide phosphate (NADPH) oxidase activity produces ROS directly and indirectly. Inflammatory mediators and oxidative stress cause cell dysfunction and damage the cardiovascular system and brain, impairing cognition and causing CVS (cardiovascular s) events

Text mining of the figure suggests these Homo sapiens genes: EPHB2, MAPK1, MAPK3, MAPK8, MAPK9, MAPK10, JAK1, JAK2, JAK3, TYK2, DECR1, SOAT1, STAT1, STAT2, STAT3, STAT4, STAT6, STAT5A, STAT5B, NFKB1, MAPK11, MAPK12, MAPK13, MAPK14, AGER, MOK, MAPT, TNF, IL1B, IL6, VCAM1, TGFB1, COL6A1, COL6A2, COL6A3, COL6A5, COL6A6, COL7A1, COL8A1, COL8A2, COL9A1, COL9A2, COL9A3, COL10A1, COL11A1, COL11A2, COL12A1, COL13A1, COL14A1, COL15A1, COL16A1, COL17A1, COL18A1, COL19A1, COL20A1, COL21A1, COL22A1, COL23A1, COL24A1, COL25A1, COL26A1, COL27A1, COL28A1, COL1A1, COL1A2, COL4A1, COL4A2, COL4A3, COL4A4, COL4A5, COL4A6, COL5A1, COL5A2, COL5A3
